Curated chemical-gene interactions, Comparative Toxicogenomics Database
Organism: organism not stated

Effects on cell and tissue processes:
- the compound affects negative regulation of cell population proliferation (PMID 23100158)
- the compound results in increased negative regulation of cell population proliferation, in Cells (PMID 30662405)

Compound: beta-ionone (MeSH C008157)
